A compound

## Properties
Formula: H2PO3R

This compound is Ester of phosphonic acid.
KEGG compound C03498

## Cross-references
PubChem: 6310
